GSC2 (Homo sapiens): relations recorded in Comparative Toxicogenomics Database

GSC2 is affected by Resveratrol [PMID 23557933]; amosite asbestos [PMID 29626692]; benzo[a]pyrene [PMID 27901495]; cadmium atom [PMID 24376830]; crocidolite asbestos [PMID 29626692]; valproic acid [PMID 29154799].